Curated chemical-gene interactions, Comparative Toxicogenomics Database (part 1 of 8)
Organism: Mus musculus

The compound results in increased expression of protein:
- Ddit3, Gas5 (PMID 16400006)
- Bax (PMID 26884717)
- Cavin1 (PMID 21705337)
- Csf2 (PMID 11752025)
- Ptgs2 (PMID 16024921)
- Thbs2 (PMID 23723366)

The compound results in increased expression of mRNA:
- Ccl5, Icam1 (PMID 10495789)
- Ddit3, Gas5 (PMID 16400006)
- Csf2 (PMID 11752025)
- Thbs2 (PMID 23723366)

The compound results in decreased expression of protein:
- Atp6v1a, mt-Co2 (PMID 12470298)

The compound results in increased cleavage of protein:
- Parp1, Sptan1 (PMID 16412576)

The compound results in increased activity of protein:
- Nfe2l2 (PMID 30203046)

The compound results in decreased expression of mRNA:
- Psmc6 (PMID 12470298)

The compound affects the localization of protein:
- Trp53 (PMID 26884717)

The compound results in increased phosphorylation of protein:
- Trp53 (PMID 16412576)

Interactions in context:
- Acetylcysteine inhibits the reaction [AGT protein modified form results in increased abundance of the compound] (PMID 30703374)
- [AGT protein modified form co-treated with AGTR1A co-treated with AGTR1B] results in increased abundance of the compound (PMID 17620961)
- AGT protein modified form results in increased abundance of the compound (PMID 27099261, 30703374)
- FNDC5 protein inhibits the reaction [AGT protein modified form results in increased abundance of the compound] (PMID 30703374)
- SIRT4 promotes the reaction [AGT protein modified form results in increased abundance of the compound] (PMID 27099261)
- [SIRT4 results in increased acetylation of and results in decreased activity of SOD2 protein] promotes the reaction [AGT protein modified form results in increased abundance of the compound] (PMID 27099261)
- [Tetrachlorodibenzodioxin co-treated with AHR protein] results in increased abundance of the compound (PMID 21534955)
- ALDH5A1 gene mutant form results in increased abundance of the compound (PMID 29031482)
- 5,7-dimethoxycoumarin inhibits the reaction [[TNFSF11 protein co-treated with APP protein] results in increased abundance of the compound] (PMID 37260315)
- APP protein modified form results in increased abundance of the compound (PMID 29545167)
- [TNFSF11 protein co-treated with APP protein] results in increased abundance of the compound (PMID 37260315)
- vitexin inhibits the reaction [APP protein modified form results in increased abundance of the compound] (PMID 29545167)
- [AQP4 protein affects the susceptibility to Ethanol] which affects the abundance of the compound (PMID 20615459)
- [AQP4 protein affects the susceptibility to Lipopolysaccharides] which affects the abundance of the compound (PMID 20615459)
- AQP4 protein inhibits the reaction [1-Methyl-4-phenylpyridinium results in increased abundance of the compound] (PMID 20615459)
- [Arsenic Trioxide results in increased abundance of the compound] which results in increased expression of ATF4 protein (PMID 23892647)
- [Arsenic Trioxide results in increased abundance of the compound] which results in increased expression of and results in increased cleavage of ATF6 protein (PMID 23892647)
- ATP6V0C protein affects the abundance of the compound (PMID 23038011)
- Butylated Hydroxyanisole inhibits the reaction [the compound results in decreased expression of ATP6V1A protein] (PMID 12470298)
- Butylated Hydroxytoluene inhibits the reaction [the compound results in decreased expression of ATP6V1A protein] (PMID 12470298)
- Cyclosporine inhibits the reaction [the compound results in increased expression of BAX protein] (PMID 26884717)
- C3 results in increased abundance of the compound (PMID 23199288)
- [Acetylcysteine results in decreased abundance of the compound] inhibits the reaction [Cisplatin results in increased expression of CASP3 protein modified form] (PMID 29454061)
- CASP3 protein results in increased abundance of the compound (PMID 16728380)
- [hydroquinone results in increased abundance of the compound] which results in decreased activity of CASP3 protein (PMID 15337166)
- [quinone results in increased abundance of the compound] which results in decreased activity of CASP3 protein (PMID 15337166)
- the compound results in increased cleavage of and results in increased activity of CASP3 protein (PMID 16412576)
- [Acetylcysteine results in decreased abundance of the compound] inhibits the reaction [Lipopolysaccharides promotes the reaction [Polystyrenes results in decreased expression of CASP8 mRNA]] (PMID 35833596)
- [Acetylcysteine results in decreased abundance of the compound] inhibits the reaction [Lipopolysaccharides promotes the reaction [Polystyrenes results in decreased expression of CASP8 protein]] (PMID 35833596)
- [Acetylcysteine results in decreased abundance of the compound] inhibits the reaction [Polystyrenes promotes the reaction [Lipopolysaccharides results in decreased expression of CASP8 mRNA]] (PMID 35833596)
- [Acetylcysteine results in decreased abundance of the compound] inhibits the reaction [Polystyrenes promotes the reaction [Lipopolysaccharides results in decreased expression of CASP8 protein]] (PMID 35833596)
- CAT inhibits the reaction [JP8 aviation fuel results in increased abundance of the compound] (PMID 19095747)
- CAT inhibits the reaction [Tetradecanoylphorbol Acetate results in increased abundance of the compound] (PMID 19095747)
- CAT protein inhibits the reaction [Benzene results in increased abundance of the compound] (PMID 19812361)
- CAT protein inhibits the reaction [Benzo(a)pyrene results in increased abundance of the compound] (PMID 19666105)
- CAT protein inhibits the reaction [Chromium results in increased abundance of the compound] (PMID 18569013)
- CAT protein inhibits the reaction [cupric oxide results in increased abundance of the compound] (PMID 20171267)
- CAT protein inhibits the reaction [Ethanol results in increased abundance of the compound] (PMID 19280452)
- [SOD1 protein co-treated with CAT protein] inhibits the reaction [Benzo(a)pyrene results in increased abundance of the compound] (PMID 19666105)
- the compound promotes the reaction [CAVIN1 protein binds to CAV1 protein] (PMID 21705337)
- 1,3-dimethylthiourea inhibits the reaction [the compound results in increased expression of CCL5 mRNA] (PMID 10495789)
- 2-(2-amino-3-methoxyphenyl)-4H-1-benzopyran-4-one inhibits the reaction [[CCL5 protein binds to and results in increased activity of CCR5 protein] which results in increased abundance of the compound] (PMID 19016906)
- 8-Bromo Cyclic Adenosine Monophosphate inhibits the reaction [the compound results in increased expression of CCL5 mRNA] (PMID 10495789)
- [CCL5 protein binds to and results in increased activity of CCR5 protein] which results in increased abundance of the compound (PMID 19016906)
- Colforsin inhibits the reaction [the compound results in increased expression of CCL5 mRNA] (PMID 10495789)
- Dinoprostone inhibits the reaction [the compound results in increased expression of CCL5 mRNA] (PMID 10495789)
- Disulfiram inhibits the reaction [[CCL5 protein binds to and results in increased activity of CCR5 protein] which results in increased abundance of the compound] (PMID 19016906)
- tetramethylthiourea inhibits the reaction [the compound results in increased expression of CCL5 mRNA] (PMID 10495789)
- SHC1 protein promotes the reaction [CDH1 protein results in increased abundance of the compound] (PMID 32659284)
- COL6A1 protein affects the abundance of the compound (PMID 20716577)
- Pargyline inhibits the reaction [COL6A1 protein affects the abundance of the compound] (PMID 20716577)
- Butylated Hydroxyanisole inhibits the reaction [the compound results in decreased expression of COX2 protein] (PMID 12470298)
- Butylated Hydroxytoluene inhibits the reaction [the compound results in decreased expression of COX2 protein] (PMID 12470298)
- 1,3-dimethylthiourea inhibits the reaction [the compound results in increased expression of CSF2 protein] (PMID 11752025)
- Dactinomycin inhibits the reaction [the compound results in increased expression of CSF2 protein] (PMID 11752025)
- [NAD results in increased abundance of the compound] which results in increased expression of CSF2 protein (PMID 11752025)
- Thiocarbamates inhibits the reaction [the compound results in increased expression of CSF2 protein] (PMID 11752025)
- CTNNB1 protein inhibits the reaction [Paraquat results in increased abundance of the compound] (PMID 23620592)
- CYBB mutant form inhibits the reaction [Ethanol results in increased abundance of the compound] (PMID 23978445)
- [[dicyclanil co-treated with Diethylnitrosamine] results in increased expression of CYP1A1 mRNA] which results in increased abundance of the compound (PMID 19182440)
- Plant Extracts inhibits the reaction [[[dicyclanil co-treated with Diethylnitrosamine] results in increased expression of CYP1A1 mRNA] which results in increased abundance of the compound] (PMID 19182440)
- [[dicyclanil co-treated with Diethylnitrosamine] results in increased expression of CYP1A2 mRNA] which results in increased abundance of the compound (PMID 20118626)
- [CYP2E1 protein results in increased hydroxylation of 4-biphenylamine] which results in increased abundance of the compound (PMID 25601990)
- [[Cadmium Chloride results in increased abundance of the compound] which results in increased activity of SRC protein] which results in increased activity of EGFR protein (PMID 23376140)
- [[[Cadmium Chloride results in increased abundance of the compound] which results in increased activity of SRC protein] which results in increased activity of EGFR protein] which results in increased activity of STAT3 protein (PMID 23376140)
- [[[[Cadmium Chloride results in increased abundance of the compound] which results in increased activity of SRC protein] which results in increased activity of EGFR protein] which results in increased activity of STAT3 protein] promotes the reaction [STAT3 protein binds to STAT3 protein] (PMID 23376140)
- [Arsenic Trioxide results in increased abundance of the compound] which results in increased phosphorylation of EIF2A protein (PMID 23892647)
- EPO protein inhibits the reaction [Doxorubicin results in increased abundance of the compound] (PMID 17928571)
- [Acetylcysteine results in decreased abundance of the compound] inhibits the reaction [Lipopolysaccharides promotes the reaction [Polystyrenes results in decreased expression of FADD mRNA]] (PMID 35833596)
- [Acetylcysteine results in decreased abundance of the compound] inhibits the reaction [Lipopolysaccharides promotes the reaction [Polystyrenes results in decreased expression of FADD protein]] (PMID 35833596)
- [Acetylcysteine results in decreased abundance of the compound] inhibits the reaction [Polystyrenes promotes the reaction [Lipopolysaccharides results in decreased expression of FADD mRNA]] (PMID 35833596)
- [Acetylcysteine results in decreased abundance of the compound] inhibits the reaction [Polystyrenes promotes the reaction [Lipopolysaccharides results in decreased expression of FADD protein]] (PMID 35833596)
- the compound results in increased phosphorylation of and results in increased activity of FGFR2 protein (PMID 12717419)
- FTH1 protein inhibits the reaction [Glucose results in increased abundance of the compound] (PMID 18931039)
- FTH1 protein inhibits the reaction [Iron results in increased abundance of the compound] (PMID 18931039)
- FTH1 protein results in decreased abundance of the compound (PMID 18931039)
- GCLC protein affects the abundance of the compound (PMID 35123994)
- [IER3 protein affects the chemical synthesis of the compound] which results in increased expression of GNAI2 (PMID 20713914)
- [[IER3 protein affects the chemical synthesis of the compound] which results in increased expression of GNAI2] which results in decreased chemical synthesis of Cyclic AMP (PMID 20713914)
- 3-benzyl-7-(2-benzoxazolyl)thio-1,2,3-triazolo(4,5-d)pyrimidine inhibits the reaction [GPX1 gene mutant form results in increased abundance of the compound] (PMID 24296279)
- GPX1 gene mutant form results in increased abundance of the compound (PMID 24296279)
- GPX1 protein results in increased susceptibility to the compound (PMID 11672444)
- H2AX protein results in decreased susceptibility to the compound (PMID 21555580)
- HGF protein inhibits the reaction [[Isoniazid co-treated with Rifampin] results in increased abundance of the compound] (PMID 23764483)
- [Arsenic Trioxide results in increased abundance of the compound] which results in increased expression of HMOX1 protein (PMID 18336854)
- [monomethylarsonous acid results in increased abundance of the compound] which results in increased expression of HMOX1 protein (PMID 18336854)
- HRAS protein mutant form results in increased abundance of the compound (PMID 27517622)
- PRDX1 protein inhibits the reaction [HRAS protein mutant form results in increased abundance of the compound] (PMID 27517622)
- HSBP1 protein inhibits the reaction [Diethylnitrosamine results in increased abundance of the compound] (PMID 18691550)
- HSPB1 protein affects the reaction [Doxorubicin results in increased abundance of the compound] (PMID 17481944)
- HSPB1 protein results in decreased abundance of the compound (PMID 14975446)
- 1,3-dimethylthiourea inhibits the reaction [the compound results in increased expression of ICAM1 mRNA] (PMID 10495789)
- 8-Bromo Cyclic Adenosine Monophosphate inhibits the reaction [the compound results in increased expression of ICAM1 mRNA] (PMID 10495789)
- Colforsin inhibits the reaction [the compound results in increased expression of ICAM1 mRNA] (PMID 10495789)
- Dinoprostone inhibits the reaction [the compound results in increased expression of ICAM1 mRNA] (PMID 10495789)
- tetramethylthiourea inhibits the reaction [the compound results in increased expression of ICAM1 mRNA] (PMID 10495789)
- catalpol inhibits the reaction [[Lipopolysaccharides co-treated with IFNG protein] results in increased chemical synthesis of the compound] (PMID 23164921)
- [Lipopolysaccharides co-treated with IFNG protein] results in increased chemical synthesis of the compound (PMID 23164921)
- IKBKB protein inhibits the reaction [Diethylnitrosamine results in increased abundance of the compound] (PMID 18691550)
- [Acetylcysteine results in decreased abundance of the compound] inhibits the reaction [Lipopolysaccharides promotes the reaction [Polystyrenes results in increased expression of IL1B mRNA]] (PMID 35833596)
- [Acetylcysteine results in decreased abundance of the compound] inhibits the reaction [Lipopolysaccharides promotes the reaction [Polystyrenes results in increased expression of IL1B protein]] (PMID 35833596)
- [Acetylcysteine results in decreased abundance of the compound] inhibits the reaction [Polystyrenes promotes the reaction [Lipopolysaccharides results in increased expression of IL1B mRNA]] (PMID 35833596)
- [Acetylcysteine results in decreased abundance of the compound] inhibits the reaction [Polystyrenes promotes the reaction [Lipopolysaccharides results in increased expression of IL1B protein]] (PMID 35833596)
- [XDH protein results in increased chemical synthesis of the compound] which results in increased expression of IL1B mRNA (PMID 7695923)
- [Acetylcysteine results in decreased abundance of the compound] inhibits the reaction [Lipopolysaccharides promotes the reaction [Polystyrenes results in increased expression of IL6 mRNA]] (PMID 35833596)
- [Acetylcysteine results in decreased abundance of the compound] inhibits the reaction [Lipopolysaccharides promotes the reaction [Polystyrenes results in increased expression of IL6 protein]] (PMID 35833596)
- [Acetylcysteine results in decreased abundance of the compound] inhibits the reaction [Polystyrenes promotes the reaction [Lipopolysaccharides results in increased expression of IL6 mRNA]] (PMID 35833596)
- [Acetylcysteine results in decreased abundance of the compound] inhibits the reaction [Polystyrenes promotes the reaction [Lipopolysaccharides results in increased expression of IL6 protein]] (PMID 35833596)
- IRF1 protein promotes the reaction [Diethylnitrosamine results in increased abundance of the compound] (PMID 18691550)
- the compound promotes the reaction [LHB protein results in increased abundance of Progesterone] (PMID 21220312)
- the compound affects the reaction [TXN protein binds to and results in decreased activity of MAP3K5 protein] (PMID 16449798)
- MAP3K7 protein affects the abundance of the compound (PMID 20855879)
- MAP3K7 protein results in decreased abundance of the compound (PMID 20959492)
- [MAP3K7 protein results in increased expression of NFE2L2 protein] which results in decreased abundance of the compound (PMID 20855879)
- [Acetylcysteine results in decreased abundance of the compound] inhibits the reaction [Lipopolysaccharides promotes the reaction [Polystyrenes results in increased expression of MAPK1 mRNA]] (PMID 35833596)
- [Acetylcysteine results in decreased abundance of the compound] inhibits the reaction [Lipopolysaccharides promotes the reaction [Polystyrenes results in increased phosphorylation of MAPK1 protein]] (PMID 35833596)
- [Acetylcysteine results in decreased abundance of the compound] inhibits the reaction [Polystyrenes promotes the reaction [Lipopolysaccharides results in increased expression of MAPK1 mRNA]] (PMID 35833596)
- [Acetylcysteine results in decreased abundance of the compound] inhibits the reaction [Polystyrenes promotes the reaction [Lipopolysaccharides results in increased phosphorylation of MAPK1 protein]] (PMID 35833596)
- [Cadmium Chloride results in increased abundance of the compound] results in increased activity of [MAPK1 protein co-treated with MAPK3 protein] (PMID 23376140)
- [[Cadmium Chloride results in increased abundance of the compound] results in increased activity of [MAPK1 protein co-treated with MAPK3 protein]] which results in increased phosphorylation of STAT3 protein (PMID 23376140)
- [[[Cadmium Chloride results in increased abundance of the compound] results in increased activity of [MAPK1 protein co-treated with MAPK3 protein]] which results in increased phosphorylation of STAT3 protein] which results in increased expression of MT2 (PMID 23376140)
- the compound affects the reaction [Sodium Chloride results in increased phosphorylation of MAPK1 protein] (PMID 16024921)
- [Acetylcysteine results in decreased abundance of the compound] inhibits the reaction [Lipopolysaccharides promotes the reaction [Polystyrenes results in increased expression of MAPK14 mRNA]] (PMID 35833596)
- [Acetylcysteine results in decreased abundance of the compound] inhibits the reaction [Polystyrenes promotes the reaction [Lipopolysaccharides results in increased expression of MAPK14 mRNA]] (PMID 35833596)
- MAPK14 protein inhibits the reaction [Diethylnitrosamine results in increased abundance of the compound] (PMID 18691550)
- [Acetylcysteine results in decreased abundance of the compound] inhibits the reaction [Lipopolysaccharides promotes the reaction [Polystyrenes results in increased phosphorylation of MAPK3 protein]] (PMID 35833596)
- [Acetylcysteine results in decreased abundance of the compound] inhibits the reaction [Polystyrenes promotes the reaction [Lipopolysaccharides results in increased phosphorylation of MAPK3 protein]] (PMID 35833596)
- the compound affects the reaction [Sodium Chloride results in increased phosphorylation of MAPK3 protein] (PMID 16024921)
- [Acetylcysteine results in decreased abundance of the compound] inhibits the reaction [Lipopolysaccharides promotes the reaction [Polystyrenes results in increased phosphorylation of MAPK8 protein]] (PMID 35833596)
- [Acetylcysteine results in decreased abundance of the compound] inhibits the reaction [Polystyrenes promotes the reaction [Lipopolysaccharides results in increased phosphorylation of MAPK8 protein]] (PMID 35833596)
- [Acetylcysteine results in decreased abundance of the compound] inhibits the reaction [Lipopolysaccharides promotes the reaction [Polystyrenes results in increased expression of MAPK9 mRNA]] (PMID 35833596)
- [Acetylcysteine results in decreased abundance of the compound] inhibits the reaction [Lipopolysaccharides promotes the reaction [Polystyrenes results in increased phosphorylation of MAPK9 protein]] (PMID 35833596)
- [Acetylcysteine results in decreased abundance of the compound] inhibits the reaction [Polystyrenes promotes the reaction [Lipopolysaccharides results in increased expression of MAPK9 mRNA]] (PMID 35833596)
- [Acetylcysteine results in decreased abundance of the compound] inhibits the reaction [Polystyrenes promotes the reaction [Lipopolysaccharides results in increased phosphorylation of MAPK9 protein]] (PMID 35833596)
- MFN2 protein results in decreased chemical synthesis of the compound (PMID 25416777)
- [Acetylcysteine results in decreased abundance of the compound] inhibits the reaction [Lipopolysaccharides promotes the reaction [Polystyrenes results in increased expression of MLKL mRNA]] (PMID 35833596)
- [Acetylcysteine results in decreased abundance of the compound] inhibits the reaction [Lipopolysaccharides promotes the reaction [Polystyrenes results in increased expression of MLKL protein]] (PMID 35833596)
- [Acetylcysteine results in decreased abundance of the compound] inhibits the reaction [Polystyrenes promotes the reaction [Lipopolysaccharides results in increased expression of MLKL mRNA]] (PMID 35833596)
- [Acetylcysteine results in decreased abundance of the compound] inhibits the reaction [Polystyrenes promotes the reaction [Lipopolysaccharides results in increased expression of MLKL protein]] (PMID 35833596)
- the compound affects the reaction [Lipopolysaccharides results in increased expression of MMP9 mRNA] (PMID 15557194)
- MT1 protein affects the degradation of the compound (PMID 15639482)
- MT2 protein affects the degradation of the compound (PMID 15639482)
- NCF1 protein affects the abundance of the compound (PMID 16280459)
- NDUFS4 protein affects the reaction [Rotenone results in increased abundance of the compound] (PMID 21383081)
- Paclitaxel inhibits the reaction [NDUFS4 protein affects the reaction [Rotenone results in increased abundance of the compound]] (PMID 21383081)
- NFE2L2 protein affects the abundance of the compound (PMID 17420218)
- NFE2L2 protein affects the susceptibility to [tert-Butylhydroperoxide results in increased abundance of the compound] (PMID 19647727)
- NFE2L2 protein inhibits the reaction [cinnamaldehyde results in increased abundance of the compound] (PMID 28219650)
- NFE2L2 protein inhibits the reaction [Dinitrochlorobenzene results in increased abundance of the compound] (PMID 28219650)
- Potassium Dichromate promotes the reaction [NFE2L2 protein affects the abundance of the compound] (PMID 17420218)
- [theaflavin-3,3'-digallate results in increased expression of NFE2L2 protein] inhibits the reaction [TNFSF11 protein results in increased abundance of the compound] (PMID 32694992)
- [theaflavin-3,3'-digallate results in increased expression of NFE2L2 protein] which results in decreased abundance of the compound (PMID 32694992)
- NGF protein results in decreased abundance of the compound (PMID 20495008)
- [N-(3-(aminomethyl)benzyl)acetamidine results in decreased activity of NOS2 protein] inhibits the reaction [manganese chloride results in increased chemical synthesis of the compound] (PMID 19442826)
- NOS3 protein affects the reaction [Doxorubicin results in increased abundance of the compound] (PMID 17638931)
- [quinone results in increased expression of NOX1 protein] which results in increased abundance of the compound (PMID 25437431)
- NOX3 mutant form inhibits the reaction [Capsaicin results in increased abundance of the compound] (PMID 20712533)
- NOX3 results in increased abundance of the compound (PMID 20712533)
- PINK1 protein affects the reaction [Hydrogen Peroxide results in increased chemical synthesis of the compound] (PMID 21421046)
- PINK1 protein results in decreased chemical synthesis of the compound (PMID 21421046)
- the compound affects the reaction [quinone results in increased degradation of PKM protein] (PMID 25437431)
- PLD2 protein affects the reaction [sphingosine phosphorylcholine results in increased abundance of the compound] (PMID 15722202)
- PML protein promotes the reaction [[Lipopolysaccharides co-treated with Adenosine Triphosphate] results in increased abundance of the compound] (PMID 23430110)
- Acetylcysteine inhibits the reaction [[Carbon Monoxide results in increased abundance of the compound] which results in increased sumoylation of PPARG protein] (PMID 22046279)
- [Carbon Monoxide results in increased abundance of the compound] which results in increased sumoylation of PPARG protein (PMID 22046279)
- PRDX1 protein results in decreased abundance of the compound (PMID 27517622)
- PRKCD protein affects the reaction [sphingosine phosphorylcholine results in increased abundance of the compound] (PMID 15722202)
- PRNP protein inhibits the reaction [manganese chloride results in increased chemical synthesis of the compound] (PMID 17483122)
- Butylated Hydroxyanisole inhibits the reaction [the compound results in decreased expression of PSMC6 mRNA] (PMID 12470298)
- Butylated Hydroxytoluene inhibits the reaction [the compound results in decreased expression of PSMC6 mRNA] (PMID 12470298)
- the compound affects the reaction [Sodium Chloride results in increased expression of PTGS2 protein] (PMID 16024921)
- PTMA protein alternative form results in increased abundance of the compound (PMID 19442654)
- [Acetylcysteine results in decreased abundance of the compound] inhibits the reaction [Lipopolysaccharides promotes the reaction [Polystyrenes results in increased expression of RIPK1 mRNA]] (PMID 35833596)
- [Acetylcysteine results in decreased abundance of the compound] inhibits the reaction [Lipopolysaccharides promotes the reaction [Polystyrenes results in increased expression of RIPK1 protein]] (PMID 35833596)
- [Acetylcysteine results in decreased abundance of the compound] inhibits the reaction [Polystyrenes promotes the reaction [Lipopolysaccharides results in increased expression of RIPK1 mRNA]] (PMID 35833596)
- [Acetylcysteine results in decreased abundance of the compound] inhibits the reaction [Polystyrenes promotes the reaction [Lipopolysaccharides results in increased expression of RIPK1 protein]] (PMID 35833596)
- [Acetylcysteine results in decreased abundance of the compound] inhibits the reaction [Lipopolysaccharides promotes the reaction [Polystyrenes results in increased expression of RIPK3 mRNA]] (PMID 35833596)
- [Acetylcysteine results in decreased abundance of the compound] inhibits the reaction [Lipopolysaccharides promotes the reaction [Polystyrenes results in increased expression of RIPK3 protein]] (PMID 35833596)
- [Acetylcysteine results in decreased abundance of the compound] inhibits the reaction [Polystyrenes promotes the reaction [Lipopolysaccharides results in increased expression of RIPK3 mRNA]] (PMID 35833596)
- [Acetylcysteine results in decreased abundance of the compound] inhibits the reaction [Polystyrenes promotes the reaction [Lipopolysaccharides results in increased expression of RIPK3 protein]] (PMID 35833596)
- S100B protein results in increased abundance of the compound (PMID 16376947)
- SIRT1 protein results in increased chemical synthesis of the compound (PMID 29134718)

Compound: Reactive Oxygen Species (MeSH D017382)
